Pathway figure: Genome-wide CRISPR depletion screen
Paper: Genome-wide CRISPR knockout screens identify NCAPG as an essential oncogene for hepatocellular carcinoma tumor growth. Yu Wang, et al. FASEB J. 2019 Aug;33(8):8759-8770. PMC6662966, F1
Candidate Homo sapiens genes, from OCR of the figure and alias matching: ENG

Caption: Genome-wide CRISPR depletion screen. A) Schema of the screen. Human HCC cell lines, HCCLM3 and SNU449, were transduced with a GeCKO v2 lentivirus gRNA library at an MOI of 0.2 and selected with puromycin (Puro) (4 µg/ml), and the resultant GeCKO-ready cells were allowed to grow for 10 doublings in normal growth conditions. Cells harboring gRNAs that knock out cellular targets that are important for cell growth and survival will have a disadvantage in proliferation and therefore result in the respective gRNAs being depleted from the final population. gRNAs from samples collected at end point are compared against those at d 0 using next-generation sequencing (NGS) to identify hits, which are defined as growth-promoting genes with multiple targeting gRNAs significantly depleted in end point samples. B) Hits from the CRISPR depletion screen were significantly enriched in essential cellular pathways. Top: Venn diagram showing a total of 795 hits that were commonly depleted in both HCCLM3 and SNU449 cell lines at the end of the screen. Bottom: KEGG pathway analysis showing significant enrichment in essential pathways (such as the ribosome, cell cycle, and DNA replication) among these 795 commonly depleted targets. The x axis shows the P value from a hypergeometric test adjusted by the multiple-test correction. The dashed line indicates a threshold of corrected value of P = 0.05.
